TRIM32-TAX1BP1-dependent selective autophagic degradation of TICAM1 (Human)
Organism: Homo sapiens
Type: Gene Ontology causal activity model

Steps, upstream to downstream:
1. protein-macromolecule adaptor activity, enabled by TRIM32 [direct assay: PMID 28898289]
   input: TICAM1 [PMID 28898289]; TAX1BP1 [PMID 28898289]
   occurs in: cytoplasm [PMID 19349376]
   part of: negative regulation of toll-like receptor 4 signaling pathway [PMID 28898289]
   provides input for step 2 (TAX1BP1 protein-macromolecule adaptor activity) [direct assay: PMID 28898289]

2. protein-macromolecule adaptor activity, enabled by TAX1BP1 [direct assay: PMID 28898289]
   input: TICAM1 [PMID 28898289]; MAP1LC3A [PMID 28898289]
   occurs in: cytoplasm [PMID 28898289]
   part of: protein localization to phagocytic vesicle (part of negative regulation of toll-like receptor 4 signaling pathway) [PMID 28898289]
   indirectly negatively regulates (-) step 5 (TICAM1 molecular adaptor activity) [direct assay: PMID 28898289]

3. signaling receptor activity, enabled by TLR4 [direct assay: PMID 18222170]
   input: TIRAP [PMID 18222170]
   occurs in: endosome membrane [PMID 18222170]
   part of: toll-like receptor 4 signaling pathway [PMID 18222170]
   directly positively regulates (+) step 4 (TICAM2 molecular adaptor activity)

4. molecular adaptor activity, enabled by TICAM2 [direct assay: PMID 28630139]
   input: MYD88 [PMID 28630139]
   occurs in: endosome membrane [PMID 28630139]
   part of: toll-like receptor 4 signaling pathway (part of toll-like receptor 4 signaling pathway) [PMID 28630139]
   directly positively regulates (+) step 5 (TICAM1 molecular adaptor activity) [direct assay: PMID 28630139]

5. molecular adaptor activity, enabled by TICAM1 [direct assay: PMID 12471095]
   input: TRAF3 [PMID 28049150]
   occurs in: endosome membrane [PMID 18222170]
   part of: toll-like receptor 4 signaling pathway [PMID 12471095]

Gene products: MAP1LC3A, MYD88, TAX1BP1, TICAM1, TICAM2, TIRAP, TLR4, TRAF3, TRIM32